STRN (striatin, calmodulin binding protein)
Signalling relations curated in SPIKE. Organism: Homo sapiens.

Interacts with: STK24 (Y2H) [PMID 17145710, 17353931]; MCC (Y2H) [PMID 17145710, 17353931]